Regulator: DRAP1
Type: protein
Organism: Homo sapiens
Identifier: Q14919
Protein name: Dr1-associated corepressor

Targets:
- DRAP1 up-regulates the activity of BTAF1 by binding. PMID 15509807
- DRAP1 is a component of NC2 complex (complex). PMID 18838386